Text mining of the figure suggests these Homo sapiens genes: PRKACG, PRKAR2A, GPHA2, FBP1, PRKACB, CRTC1, PRKAR1B, PRKAR1A, PRKACA, PRKAR2B

Caption: Pathway model showing two distinct roles for Sck1 in nutrient signaling. Work described here and elsewhere suggests that Sck1 is both a negative regulator of cAMP signaling via Gpa2 regulation and a kinase that acts in parallel to PKA, possibly as a sensor of nitrogen levels. Gpa2 activation of PKA is via the activation of adenylyl cyclase (Git2/Cyr1; not shown).
Paper: Sck1 Negatively Regulates Gpa2-Mediated Glucose Signaling in Schizosaccharomyces pombe. Dayna K. Mudge, et al. Eukaryot Cell. 2014 Feb;13(2):202-208. PMC3910974, F4
Pathway figure: Pathway model showing two distinct roles for Sck1 in nutrient signaling
